Pathway figure: Opposed Interplay between IDH1 Mutations and the WNT/Beta-Catenin Pathway: Added Information for Glioma Classification
Paper: Opposed Interplay between IDH1 Mutations and the WNT/β-Catenin Pathway: Added Information for Glioma Classification. Alexandre Vallée, et al. Biomedicines. 2021 Jun;9(6):619. PMC8229353, F2
Candidate Homo sapiens genes, from OCR of the figure and alias matching: LDHA, PIN1, APC, CTNNB1

Caption: The WNT/β-catenin pathway and the Warburg effect (i.e., aerobic glycolysis). WNT ligands bind the complex Frizzled/LRP 5/6 receptors leading to LRP phosphorylation of the AXIN/APC/GSK-3β complex. β-catenin phosphorylation is inhibited and this prevents its degradation in the proteasome. β-catenin accumulates into the cytosol and then translocates to the nucleus to bind TCF-LEF co transcription factors. WNT-response gene transcription is stimulated (PDK, c-Myc, cyclin D, MCT-1). MCT-1 promotes the release of lactate out of the cell. WNT/β-catenin pathway activates tyrosine kinase receptors (TKRs). Activation of PI3K/Akt increases glucose metabolism. Akt-transformed cells induce HIF-1α stabilization, which largely diminishes the glucose entry into the TCA cycle. Stimulated HIF-1α activity increases expression of glycolytic enzymes (GLUT, HK, PKM2, LDH-A). Elevated aerobic glycolysis is observed with increased production of lactate and decreased mitochondrial respiration. HIF-1α induced PDK phosphorylates PDH, which results in cytosolic pyruvate being shunted into lactate through induction of LDH-A. PDK inhibits the PDH complex into mitochondria. Thus, pyruvate cannot be fully converted into acetyl-CoA and enter the TCA cycle. c-Myc and cyclin D also activate LDH-A, which converts cytosolic pyruvate into lactate. Activated PKM2 translocates to the nucleus through Pin1, then binds β-catenin and induces c-Myc expression. This activates GLUT, PKM2 and LDH-A in a positive feedback.
